MNXR187326: reaction in the MetaNetX namespace

Reaction: AMP + O-[S-(L-arginyl)pantetheine-4'-phosphoryl]serine residue = ACP + L-arginyl-AMP
Not balanced or not checked.
Compounds:
- AMP (MNXM728294; chebi:456215), C10H12N5O7P, charge -2, SMILES NC1=NC=NC2=C1N=CN2[C@@H]1O[C@H](COP(=O)([O-])[O-])[C@@H](O)[C@H]1O
- O-[S-(L-arginyl)pantetheine-4'-phosphoryl]serine residue (MNXM743470; chebi:144966), C20H39N7O9PS*2, charge 1, SMILES [*]N[C@@H](COP(=O)([O-])OCC(C)(C)[C@@H](O)C(=O)NCCC(=O)NCCSC(=O)[C@@H]([NH3+])CCCNC(N)=[NH2+])C([*])=O
- ACP (MNXM740696; seedM:cpd11493)
- L-arginyl-AMP (MNXM747805; chebi:144944), C16H27N9O8P, charge 1, SMILES NC(=[NH2+])NCCC[C@H]([NH3+])C(=O)OP(=O)([O-])OC[C@H]1O[C@@H](N2C=NC3=C2N=CN=C3N)[C@H](O)[C@@H]1O

The same reaction in each source database:
- ModelSEED rxn47203: ACP + (L-arginyl)adenylate = AMP + H+ + L-arginyl-arginyl-carrier-proteins
